The proposed model of Rad53- and Chk1-dependent DNA damage response pathways in C
Rad53- and Chk1-Dependent DNA Damage Response Pathways Cooperatively Promote Fungal Pathogenesis and Modulate Antifungal Drug Susceptibility. Kwang-Woo Jung, et al. mBio. 2019 Jan-Feb;10(1):e01726-18. PMC6315099, F10

The proposed model of Rad53- and Chk1-dependent DNA damage response pathways in C. neoformans. C. neoformans has evolutionarily conserved and distinct DNA damage response pathways to counteract deleterious effects caused by DNA damage stresses. In response to exogenous or endogenous DNA damage, Mec1 and Tel1 kinases cooperatively phosphorylate Rad53 kinase. The activated Rad53 induces the expression of its downstream genes involved in DNA damage repair system, including Chk1 kinase, by inducing the expression of Bdr1 transcription factor. Chk1, which is another kinase downstream of PI3K, is mainly induced by the Mec1-Rad53 signaling pathway in response to DNA damage stress. Rad53 and Chk1 play both redundant and discrete roles in DNA damage response and adaptation, oxidative stress response, melanin production, antifungal drug susceptibility, phagosome maturation, and virulence in C. neoformans.

Automatic matches of the figure's words to Homo sapiens gene names (unchecked): HPCAL1, CHEK2, ATRX, CHEK1, ATR, ATM, RAD51, RAD54B
